Organism: Homo sapiens
Source: CollecTRI2 (part 4 of 6)
Regulator class: DNA-binding transcription factor
Content: signed links from curated resources and from text mining of abstracts (ExTRI2); counts in brackets are statements of an increase or a decrease

Repressed targets, continued:
- NFIB: ExTRI2; PMID 25591821
- MIR218-1: ExTRI2; PMID 30699189
- GPRC5A: ExTRI2, NTNU Curated (3 up, 6 down); PMID 15659406, 28849235, 32410473, 33753999
- CPS1: ExTRI2 (0 up, 2 down); PMID 36775865, 30842655
- TIMP3: ExTRI2, NTNU Curated (8 up, 5 down); PMID 16236433, 10602522, 9006089, 25517614, 7642607
- ID4 (inhibitor of DNA binding 4): ExTRI2, GEREDB, NTNU Curated (1 up, 2 down); PMID 19783986, 21293053, 35205085
- UBE4B: ExTRI2 (1 up, 1 down); PMID 26673821, 21317885
- PODXL: ExTRI2, NTNU Curated (0 up, 4 down); PMID 15155752
- INSR: ExTRI2, GEREDB (3 up, 7 down); PMID 8665514, 32637033, 27907175, 31271881
- CABIN1: ExTRI2; PMID 19668210, 20118576
- CRKL: ExTRI2 (0 up, 4 down); PMID 26079153
- SLC7A11: ExTRI2 (8 up, 32 down); PMID 36359363, 35358657, 25799988, 33722571, 17077087, 35359340, 32776119, 26218928 and 31 more
- ECT2: ExTRI2, GEREDB (0 up, 7 down); PMID 16778203
- RPS25: ExTRI2, NTNU Curated (0 up, 2 down); PMID 22777350, 11741912
- TRPM1: ExTRI2, GEREDB (0 up, 2 down); PMID 19587221
- LINC01194: ExTRI2 (0 up, 2 down); PMID 27462916
- CCN4: ExTRI2 (0 up, 2 down); PMID 30123132
- BCL2L1: ExTRI2, TRRUST, TFactS, GEREDB, DoRothEA_A (16 up, 25 down); PMID 9000137, 18172861, 11713302, 12705879, 9582400, 9989972, 23908595, 12431761 and 33 more
- AURKC (aurora kinase C): ExTRI2; PMID 23581231
- YWHAG: ExTRI2 (0 up, 9 down); PMID 21867493, 19946333, 25384678
- TUBB2A: NTNU Curated; PMID 16603638
- IL6R: ExTRI2, NTNU Curated (0 up, 5 down); PMID 24642471, 30099074
- PRSS50: ExTRI2, GEREDB, NTNU Curated (0 up, 4 down); PMID 17283160
- NTRK2 (neurotrophic receptor tyrosine kinase 2): ExTRI2; PMID 32471985
- SP1 (Sp1 transcription factor): NTNU Curated; PMID 18769160
- RAD18: ExTRI2 (1 up, 3 down); PMID 26384566, 28835467, 30798132, 33083020
- HBB: ExTRI2 (0 up, 3 down); PMID 17548471, 18390474, 18076963
- EDIL3: ExTRI2 (1 up, 2 down); PMID 26545781
- FANCB: ExTRI2; PMID 37636042
- ENOX2: ExTRI2 (2 up, 2 down); PMID 30029680, 36230644
- ST8SIA6: ExTRI2; PMID 33363573
- S1PR1: ExTRI2 (1 up, 2 down); PMID 28831167, 26238015
- GPX4: ExTRI2 (1 up, 4 down); PMID 36246395, 35837547, 35915092, 38081931, 17516241, 36690321, 33197601
- PDK2: ExTRI2 (0 up, 2 down); PMID 22123926
- APC2: ExTRI2; PMID 37636042
- SNHG1: ExTRI2; PMID 26061048
- AICDA: ExTRI2; PMID 20483782
- MSI2: ExTRI2 (0 up, 2 down); PMID 29073938
- KRT1: ExTRI2; PMID 26202967
- DYRK1A: ExTRI2 (1 up, 5 down); PMID 21637297, 24341977, 22751441, 30910997
- ABL1: ExTRI2 (0 up, 3 down); PMID 16227678, 20718683
- MIR181A1: ExTRI2 (0 up, 2 down); PMID 31354222
- TRPV1: ExTRI2; PMID 29580868
- PDK1: ExTRI2, NTNU Curated (0 up, 2 down); PMID 23867003, 23796712, 37332080
- APOB: NTNU Curated; PMID 22897442
- SYT1: ExTRI2; PMID 37527408
- RSL1D1: ExTRI2; PMID 34362424
- FBXO42: ExTRI2; PMID 21127074
- KLK3: ExTRI2, TFactS, NTNU Curated, DoRothEA_A (3 up, 16 down); PMID 11504717, 11791186, 15540784, 14587098, 24586533, 18006764, 16434975, 35053438
- KIF11: ExTRI2 (0 up, 2 down); PMID 33491154, 30049386, 10129510
- MET: ExTRI2, TRRUST, TFactS, DoRothEA_A (4 up, 8 down); PMID 21831840, 9920903, 27451021, 24386484, 28461158, 17216187, 35024489, 20466628 and 1 more
- PAPPA: NTNU Curated; PMID 21829624
- H2AX: ExTRI2 (0 up, 6 down); PMID 23536184, 28882572, 17126209
- ASPRV1: ExTRI2; PMID 34118220
- UBE3A: ExTRI2 (1 up, 1 down); PMID 15994823, 30361475, 26224081, 27902328
- FAM168A: ExTRI2 (1 up, 2 down); PMID 35459265
- XBP1: ExTRI2 (0 up, 4 down); PMID 26254280, 36831485, 19946333, 16721047, 36165173
- TOP1: ExTRI2; PMID 19531575
- SPN: ExTRI2, NTNU Curated (0 up, 5 down); PMID 21947346, 17891181
- PUM3 (pumilio RNA binding family member 3): ExTRI2; PMID 34999733
- CXCL1: ExTRI2, NTNU Curated (3 up, 7 down); PMID 19258312, 20212049, 22701761, 35054978, 23555186, 33126568, 34917611, 35159215 and 1 more
- NOS2 (nitric oxide synthase 2): ExTRI2, TFactS, DoRothEA_A (6 up, 16 down); PMID 11092782, 11978184, 11935128, 12875991, 8637893, 10760090, 11077387, 14676405 and 6 more
- PRKAA1: ExTRI2 (1 up, 2 down); PMID 27118659, 26802124, 31191706, 30318520, 33406006
- CD177: ExTRI2 (1 up, 1 down); PMID 11103825, 37392050
- CDX1: GEREDB; PMID 12270138
- TCF7L2: ExTRI2, TRRUST, DoRothEA_A (0 up, 7 down); PMID 14990988, 20122174, 29085469
- ALB: ExTRI2, NTNU Curated; PMID 10542249, 35954244
- TSPAN12: ExTRI2 (0 up, 2 down); PMID 25512506, 29535534
- LUCAT1: ExTRI2; PMID 30690837
- SHC1: ExTRI2 (1 up, 1 down); PMID 26768586, 15992607, 30105917
- ZNF281 (zinc finger protein 281): ExTRI2; PMID 24838609
- HMGB1: ExTRI2 (1 up, 2 down); PMID 22345153, 26183718, 32085439, 23649808
- HR: SIGNOR (0 up, 3 down); PMID 15489903
- NFIC: ExTRI2, TFactS (2 up, 1 down); PMID 34230456
- UBE2C: ExTRI2 (1 up, 4 down); PMID 27129209, 36765911, 36551544
- SOD1: ExTRI2 (0 up, 3 down); PMID 9285062, 34676202, 21867723, 26134408, 30562542
- COL1A2: ExTRI2 (1 up, 2 down); PMID 15345715
- MYBL2: ExTRI2 (0 up, 9 down); PMID 26384566, 35135230, 34375765, 21367750, 7937841, 1409626, 21480327, 19383908 and 2 more
- HFM1: ExTRI2 (0 up, 2 down); PMID 24990949, 12080066
- PRC1: ExTRI2, TRRUST, NTNU Curated (2 up, 6 down); PMID 12889596, 15531928, 29097204, 36135961, 28190297, 34158398
- NEK9: ExTRI2; PMID 25131192
- MYOG: ExTRI2 (1 up, 3 down); PMID 25501595, 37681900
- SP7: ExTRI2, GEREDB (0 up, 3 down); PMID 17185377, 28777372
- SMPD4 (sphingomyelin phosphodiesterase 4): ExTRI2, GEREDB (0 up, 2 down); PMID 18505924
- CRYBG3: ExTRI2 (1 up, 1 down); PMID 35439322
- F2R: ExTRI2, GEREDB, NTNU Curated (0 up, 4 down); PMID 18820708, 30400241, 32536459
- PDGFRA: ExTRI2; PMID 26984279
- OXSR1: ExTRI2 (1 up, 1 down); PMID 32842855
- MTDH: ExTRI2; PMID 25333261
- WRAP53: ExTRI2 (0 up, 3 down); PMID 27912092, 19250907, 36706151
- TLR7: ExTRI2; PMID 37636042
- ASNS: ExTRI2 (0 up, 5 down); PMID 12824526, 32273511, 36090030
- CCNL2: ExTRI2 (2 up, 9 down); PMID 11096075, 37468508, 9275177, 8831577, 16823179, 28624481, 14525955, 10514438 and 6 more
- BEX3: ExTRI2; PMID 8959327
- PHF2: ExTRI2; PMID 25043306
- LGR5: ExTRI2 (1 up, 4 down); PMID 29343849, 22899304, 32403193
- PFKM: ExTRI2; PMID 25503731
- GSR: ExTRI2 (0 up, 2 down); PMID 33731308, 21867723, 30562542
- CHEK1: ExTRI2, TRRUST, TFactS, NTNU Curated, DoRothEA_A (11 up, 24 down); PMID 15016801, 11152453, 11158294, 35461040, 16990795, 18632613, 26867682, 11841447 and 25 more
- ADRB3: ExTRI2; PMID 31968253
- DESI2: ExTRI2 (0 up, 2 down); PMID 21556770
- KIFC1 (kinesin family member C1): ExTRI2 (0 up, 2 down); PMID 34768355
- ETFA: ExTRI2; PMID 25625376
- MEOX1: ExTRI2 (0 up, 3 down); PMID 32467227
- SNRPE: ExTRI2; PMID 18208561
- AFP: ExTRI2, TRRUST, TFactS, SIGNOR, NTNU Curated, DoRothEA_A (3 up, 48 down); PMID 14522900, 11572852, 16203738, 18212064, 9891062, 10842185, 37774228, 16042885 and 7 more
- LINC00857: ExTRI2 (1 up, 2 down); PMID 36272615
- SMO: ExTRI2; PMID 37845394
- AQP4: ExTRI2; PMID 29472315
- ROCK2: ExTRI2 (1 up, 1 down); PMID 22374402, 31446620
- AKR1B1: ExTRI2 (0 up, 2 down); PMID 37780210
- OTC: ExTRI2 (0 up, 2 down); PMID 30842655, 35906392
- CA9 (carbonic anhydrase 9): ExTRI2, GEREDB, NTNU Curated (1 up, 9 down); PMID 15199132, 21761968, 10760566, 9772303, 8661007, 16916559
- MYCL: ExTRI2; PMID 27373156
- ALK: ExTRI2; PMID 29885057
- TRIM11 (tripartite motif containing 11): ExTRI2; PMID 36376537
- MAP3K14: ExTRI2 (0 up, 2 down); PMID 31870133
- ME2: ExTRI2, NTNU Curated (0 up, 2 down); PMID 23334421
- RELA: ExTRI2, TRRUST, TFactS, NTNU Curated, DoRothEA_A (1 up, 6 down); PMID 15988033, 11964305, 21887328, 9788595, 30537127, 12002526, 18269916, 25915824
- MIR31: ExTRI2 (0 up, 2 down); PMID 29311662
- KIF2C: ExTRI2, GEREDB (0 up, 10 down); PMID 17944972, 29244835, 24240690
- ILK: ExTRI2; PMID 19334037
- POLB: ExTRI2; PMID 21605570, 29872499, 18059557
- SIRT1 (sirtuin 1): ExTRI2, TFactS, NTNU Curated (13 up, 18 down); PMID 20693263, 28943955, 19267881, 32901866, 24726431, 22378745, 27935866, 26866273 and 27 more
- PHLDB2 (pleckstrin homology like domain family B member 2): ExTRI2; PMID 28392396
- CD40: ExTRI2 (0 up, 2 down); PMID 36165173, 30562965
- EFNB2: ExTRI2 (0 up, 3 down); PMID 26494468, 21109931
- PRMT1: ExTRI2; PMID 22374402
- FABP4: ExTRI2 (3 up, 3 down); PMID 36647790, 23880140, 37347719
- CCL5: ExTRI2 (1 up, 1 down); PMID 35589688, 36804453
- ARHGAP44: ExTRI2 (2 up, 1 down); PMID 28527113
- PPARG: ExTRI2 (0 up, 2 down); PMID 36647790, 29575726, 22976055
- MELK: ExTRI2 (1 up, 8 down); PMID 26384566, 31909186
- PDPK1: ExTRI2; PMID 23867003
- SKP2: ExTRI2, NTNU Curated (5 up, 5 down); PMID 20513428, 21131783, 26287402, 34845229, 25165777, 27488872, 27869166
- TMEM97 (transmembrane protein 97): ExTRI2; PMID 22024687
- NPPB: ExTRI2; PMID 34634383
- BUB1: ExTRI2 (1 up, 3 down); PMID 26384566, 22425911, 26171916, 19270499
- TOP2B (DNA topoisomerase II beta): ExTRI2; PMID 22067657
- LEF1: ExTRI2 (1 up, 1 down); PMID 22421157, 22111711
- LEP: ExTRI2; PMID 24681953, 4152302
- MAD2L1: ExTRI2 (0 up, 5 down); PMID 21665145, 29545845, 24156017, 23093575, 21665141, 21159612, 23186832
- CCNG2: ExTRI2, NTNU Curated, DoRothEA_A (1 up, 2 down); PMID 19427386, 25945652, 26015807, 25359525
- UHRF1: ExTRI2, TRRUST, DoRothEA_A (0 up, 6 down); PMID 18220474, 19501055, 32927122, 34675635, 21496237
- KL: ExTRI2 (0 up, 2 down); PMID 21948763, 33438362
- WARS2: ExTRI2; PMID 17372198
- MIR504: ExTRI2 (0 up, 2 down); PMID 27994142, 32589477
- CXCR2: ExTRI2 (3 up, 1 down); PMID 23869868, 33558337
- MLH1: ExTRI2, SIGNOR, DoRothEA_A (3 up, 2 down); PMID 15781865, 14678970, 24289605, 17458592, 29892060
- BCAS2: ExTRI2; PMID 19903847
- IMPDH1: ExTRI2 (0 up, 3 down); PMID 33918387, 9766533, 9436988
- STK17A: ExTRI2 (2 up, 2 down); PMID 21489989, 24312360, 15940259, 31746360
- HK1: ExTRI2 (1 up, 5 down); PMID 9387094, 23796712, 30093705, 29941676, 17979566, 30267647, 16954562
- CCNB1: ExTRI2, TRRUST, GEREDB, NTNU Curated, DoRothEA_A (17 up, 56 down); PMID 11892838, 12874009, 19470724, 11162602, 12379461, 15710382, 26384566, 35461040 and 68 more
- LCN2: ExTRI2 (0 up, 5 down); PMID 29861174, 20551266
- HRAS: ExTRI2, TRRUST, TFactS, NTNU Curated, DoRothEA_A (9 up, 8 down); PMID 11127813, 9662334, 21552926, 21552928, 21552927, 8839387, 17709397, 11402317 and 3 more
- CBFB: ExTRI2; PMID 33505358
- PMEPA1: ExTRI2 (1 up, 1 down); PMID 24586866
- ERAP1: ExTRI2, NTNU Curated (6 up, 1 down); PMID 23965983, 32424282
- FKBP3: ExTRI2 (0 up, 3 down); PMID 10557083
- AGR2 (anterior gradient 2, protein disulphide isomerase family member): ExTRI2 (1 up, 2 down); PMID 30295739, 31436390, 20299546, 31247903
- CDX2: ExTRI2 (0 up, 3 down); PMID 37058262, 29113265
- TBXAS1: ExTRI2, TRRUST, TFactS, SIGNOR, DoRothEA_A (0 up, 6 down); PMID 14586398, 29114260
- TNFAIP3: ExTRI2; PMID 31320741, 21028926
- NOTCH3: ExTRI2; PMID 30565428
- IRF1: ExTRI2, GEREDB, NTNU Curated (1 up, 3 down); PMID 11350897, 12732645, 9806359, 34681730, 18497060, 11559933
- EPHB2: ExTRI2 (1 up, 3 down); PMID 25257729, 11225849, 33262834
- ATR: ExTRI2, TFactS (2 up, 2 down); PMID 22386177, 16849534, 20514442, 35812053, 30697495, 37756561, 23604128, 22914294
- CENPF: ExTRI2 (1 up, 1 down); PMID 22425911, 34660300
- TBX2: ExTRI2; PMID 19216023
- AXIN2: ExTRI2 (1 up, 3 down); PMID 23624843, 22421157
- CXCL10 (C-X-C motif chemokine ligand 10): ExTRI2 (1 up, 3 down); PMID 22701761, 37977037, 34917611, 30181917
- RNF128: ExTRI2; PMID 34416429
- PAX7: ExTRI2; PMID 16892556
- KCNH1: ExTRI2, NTNU Curated (2 up, 5 down); PMID 21655246, 23450231, 31378368, 28259991, 26743871
- KRT17: ExTRI2 (0 up, 2 down); PMID 33307039
- CSF1R: ExTRI2 (1 up, 2 down); PMID 32304779, 37676642
- MAPK3: ExTRI2, NTNU Curated (0 up, 3 down); PMID 16050810, 17102589
- STMN1 (stathmin 1): ExTRI2, GEREDB (4 up, 22 down); PMID 11072234, 19786090, 28806997, 10521394, 23610071, 11089885, 10557083, 18528466 and 12 more
- TRPM8: ExTRI2; PMID 26540407
- GDF9: ExTRI2; PMID 18922183, 17310850
- CCND1: ExTRI2, TRRUST, TFactS, NTNU Curated, DoRothEA_A (31 up, 46 down); PMID 12808109, 11798189, 19800042, 15205322, 7671232, 21997969, 26244501, 16940298 and 72 more
- MIR30C1: ExTRI2 (1 up, 1 down); PMID 31511498
- PDRG1: ExTRI2, NTNU Curated; PMID 14562055, 21193842, 31882431
- WWOX: ExTRI2 (1 up, 1 down); PMID 11744990, 22855598, 18620777, 38055913, 23459853, 15798093
- CDC25A: ExTRI2, GEREDB, NTNU Curated (2 up, 14 down); PMID 17001315, 18281511, 19060337, 26148435, 17237279
- CSN2: ExTRI2, NTNU Curated (0 up, 2 down); PMID 9806359
- TM7SF3 (transmembrane 7 superfamily member 3): ExTRI2 (1 up, 1 down); PMID 27740623, 36304109
- CDC20: ExTRI2, GEREDB (3 up, 16 down); PMID 19273532, 17873905, 35627173, 36882855, 33116627, 32848800, 17388661, 34660300 and 2 more
- DYNLL1: ExTRI2; PMID 26875667
- ESR1: ExTRI2, TRRUST, NTNU Curated, DoRothEA_A (9 up, 8 down); PMID 21655924, 15012604, 19351845, 35843886, 23242655, 21737614, 15012603, 31645610 and 11 more
- ALDH1A1: ExTRI2; PMID 29343849
- MT3: ExTRI2 (2 up, 3 down); PMID 27049123
- NEK2: ExTRI2, NTNU Curated (0 up, 10 down); PMID 24163369, 33267874, 35088582, 29949142, 35957663
- RAB11B: ExTRI2; PMID 27044891
- HK2: ExTRI2, SIGNOR (1 up, 9 down); PMID 27692180, 31486135, 37195614, 23796712, 30528266, 17308111, 25176644, 34343634 and 4 more
- GLDC: ExTRI2 (1 up, 1 down); PMID 26599272, 35033414
- CMSS1 (cms1 ribosomal small subunit homolog): ExTRI2; PMID 38160346
- CYP19A1: ExTRI2 (2 up, 6 down); PMID 27467582, 25634217, 29104286, 23054612, 26573797, 27875786
- ADAM12: ExTRI2 (0 up, 2 down); PMID 35853821
- NPM1: ExTRI2 (1 up, 2 down); PMID 30085406, 16671360, 27463065, 36769088
- ARNT: ExTRI2; PMID 21324396
- MYCNOS: ExTRI2 (0 up, 2 down); PMID 31427086
- ATF4: ExTRI2 (1 up, 2 down); PMID 38017236, 25375376, 30760707, 33582407
- SPAG5: ExTRI2 (0 up, 5 down); PMID 30955859, 31690268
- SLC2A4: ExTRI2, SIGNOR, NTNU Curated (0 up, 10 down); PMID 27692180, 15059920
- DCLRE1B: ExTRI2; PMID 37834388
- NOX4: ExTRI2 (5 up, 11 down); PMID 24714748, 28574838, 26768586, 36804453, 29660403, 33557266, 37649607
- FBL: ExTRI2 (0 up, 2 down); PMID 24029231, 25772805
- ESR2: ExTRI2; PMID 30990221
- MIR17HG: ExTRI2, GEREDB, NTNU Curated (0 up, 8 down); PMID 19696742, 21747166, 33875349, 24556689, 22828869
- IGKV1-27: ExTRI2 (1 up, 1 down); PMID 8970991
- ITGB1: ExTRI2 (1 up, 5 down); PMID 21630092, 30866414, 28656629, 34932948, 32053082
- DEFB103B: ExTRI2; PMID 27034006
- EMP1: ExTRI2; PMID 31450568
- ABCB1: ExTRI2, TRRUST, TFactS, SIGNOR, NTNU Curated, DoRothEA_A (34 up, 84 down); PMID 10029407, 18234965, 10745175, 9988237, 11350951, 11483599, 11920581, 8502478 and 73 more
- NRF1: ExTRI2; PMID 33268822
- SCD: ExTRI2 (0 up, 3 down); PMID 37805657, 25790137, 26061814
- SMAD7: ExTRI2 (0 up, 2 down); PMID 34709507, 17172861
- PTPRA: NTNU Curated; PMID 10787423
- FLG: GEREDB; PMID 7686043
- NPAT: ExTRI2, GEREDB (1 up, 2 down); PMID 20190802
- IKBKB: ExTRI2 (0 up, 4 down); PMID 30177839, 25881545
- CSHL1 (chorionic somatomammotropin hormone like 1): ExTRI2 (0 up, 3 down); PMID 27163456
- LDHA: ExTRI2 (0 up, 4 down); PMID 30618169, 36297369, 32093417, 24819061, 27186405
- CPEB1: ExTRI2; PMID 23788032
- IFITM1: ExTRI2; PMID 29904383, 26034977
- FGF13: ExTRI2 (0 up, 2 down); PMID 27994142, 28082725
- OTX2 (orthodenticle homeobox 2): ExTRI2; PMID 10259904
- SALL2 (spalt like transcription factor 2): ExTRI2, NTNU Curated (0 up, 9 down); PMID 24040083, 29778644, 4125225
- PECAM1: ExTRI2 (0 up, 4 down); PMID 34168122, 28365567, 26530780, 35409174
- CDK6: ExTRI2 (3 up, 8 down); PMID 20833636, 23220650, 29902451, 31954330, 32765765, 23380758, 34350116, 22899882 and 5 more
- AXL: ExTRI2 (4 up, 6 down); PMID 32992696, 23264849, 24217154, 28596680, 22989750, 34608255
- MIR100: ExTRI2; PMID 25757558, 28229968
- SIRT3: ExTRI2 (2 up, 3 down); PMID 27501149, 31812668, 38163576, 37131894, 23030661, 31894331
- XAF1: ExTRI2, NTNU Curated (3 up, 8 down); PMID 20198350, 27121748, 21678496, 24967384, 26802028
- LGALS1: ExTRI2; PMID 17269744
- NEUROD1: ExTRI2; PMID 23958853, 21899604
- TCL1A: ExTRI2 (0 up, 2 down); PMID 21753157, 26494558
- NFE2L2: ExTRI2 (6 up, 12 down); PMID 31018701, 22559194, 26497680, 27591796, 35216629, 32605658, 24666416, 26134408 and 6 more
- HDGF: ExTRI2, NTNU Curated (0 up, 7 down); PMID 22006999, 27719642
- IL2: ExTRI2, GEREDB, NTNU Curated (1 up, 6 down); PMID 12471108, 8877730, 11129286, 20336365
- HSPA9: ExTRI2 (1 up, 2 down); PMID 20049856, 20375080
- SOX2: ExTRI2 (7 up, 6 down); PMID 30934773, 26780934, 24404135, 29091765, 22389628, 25576924, 31587305, 37553320 and 3 more
- YWHAQ (tyrosine 3-monooxygenase/tryptophan 5-monooxygenase activation protein theta): ExTRI2 (1 up, 1 down); PMID 25384678, 16697215, 10969776
- PINK1: ExTRI2 (0 up, 7 down); PMID 29352272, 29749796, 34964241
- MIR128-2: ExTRI2 (0 up, 2 down); PMID 22193543
- TERC: ExTRI2; PMID 15656906
- EIF4G1: ExTRI2 (0 up, 2 down); PMID 33335292, 29734756, 16990847
- CDC25B: ExTRI2, HTRI, GEREDB, NTNU Curated (1 up, 11 down); PMID 21242964, 20176018, 35035907, 24096481, 33745968, 17982488, 18635965
- YTHDF2: ExTRI2 (0 up, 2 down); PMID 36973285, 32398949
- MIR30D: ExTRI2; PMID 32770028
- CSTA: ExTRI2; PMID 29085461
- DLL3: ExTRI2; PMID 31678831, 33915517
- CLDN1 (claudin 1): ExTRI2 (2 up, 2 down); PMID 33416138, 16924121, 31260310
- CKS1B (CDC28 protein kinase regulatory subunit 1B): ExTRI2, GEREDB, NTNU Curated (0 up, 4 down); PMID 17377499, 22548738, 9774639
- KMT2A: ExTRI2 (1 up, 3 down); PMID 32428506, 31560893, 26331536, 20505276, 34039707
- STIP1: ExTRI2 (0 up, 6 down); PMID 27987076
- PHLPP2: ExTRI2 (1 up, 2 down); PMID 35414774, 25829425
- SLC7A5: ExTRI2 (1 up, 1 down); PMID 30333480, 37880212
- TFRC: ExTRI2 (0 up, 2 down); PMID 26560363, 37088170
- SNHG15: ExTRI2 (0 up, 2 down); PMID 35261804
- CBS: ExTRI2 (0 up, 2 down); PMID 27385096, 27924828
- MMP12: ExTRI2; PMID 15899818
- TRIB3: ExTRI2; PMID 16294033
- PPP3CA: ExTRI2 (1 up, 2 down); PMID 24449575, 19180570, 17698398
- YKT6: ExTRI2 (0 up, 3 down); PMID 16821082
- MYCN (MYCN proto-oncogene, bHLH transcription factor): ExTRI2, GEREDB (4 up, 7 down); PMID 20811720, 31427086, 23864164, 24282277, 26672765, 10259972, 7213216, 21173028 and 3 more
- CCDC106: ExTRI2; PMID 35484984
- CCAR2: ExTRI2; PMID 27725203
- GREM1 (gremlin 1, DAN family BMP antagonist): ExTRI2, NTNU Curated (0 up, 2 down); PMID 10321740, 16446370
- NANOG (Nanog homeobox): ExTRI2, GEREDB, NTNU Curated (6 up, 16 down); PMID 20631301, 18371449, 15619621, 19845468, 22927443, 22445757, 15701975, 31225443 and 14 more
- TPT1: ExTRI2, GEREDB, NTNU Curated (1 up, 3 down); PMID 14623968, 22157679, 28409693, 30893896, 33492639, 25487856, 21795694
- RBM8A: ExTRI2; PMID 34816104
- GATA4: NTNU Curated (1 up, 1 down); PMID 21084315
- B3GAT1: ExTRI2; PMID 11299765, 27687306
- MECOM (MDS1 and EVI1 complex locus): ExTRI2 (3 up, 1 down); PMID 27908728
- NUDT1: ExTRI2; PMID 25023700
- ITGA1 (integrin subunit alpha 1): ExTRI2; PMID 32813746
- RNU1-1: ExTRI2, NTNU Curated (2 up, 1 down); PMID 15798209, 9499413, 10882116
- CDC6: ExTRI2 (1 up, 4 down); PMID 16055707, 22425911, 30569111, 34117218, 33920906, 23255470
- HMGA1: ExTRI2 (1 up, 2 down); PMID 30816441, 20530667, 30216500
- GPR84: ExTRI2; PMID 37392050
- SLC10A1: ExTRI2; PMID 31179847
- TSPAN31: ExTRI2; PMID 28670683
- SLC19A1: GEREDB; PMID 11106643
- CUL4B: ExTRI2; PMID 28164432
- CKS2: ExTRI2, NTNU Curated (0 up, 8 down); PMID 17336302
- CCNC: ExTRI2; PMID 26452386, 21935352
- POTEF: ExTRI2 (1 up, 3 down); PMID 1652755, 8364931, 8280799
- NUP155: ExTRI2; PMID 31089132
- TXNRD1 (thioredoxin reductase 1): ExTRI2; PMID 19838062
- MKRN2: ExTRI2; PMID 32194692
- MYO18B: ExTRI2 (0 up, 2 down); PMID 32704163
- NUCKS1: ExTRI2 (0 up, 2 down); PMID 34845229, 27542204
- USP7: ExTRI2 (0 up, 4 down); PMID 37131894, 16450335, 36624687, 30045945, 16402859
- IRF2: ExTRI2; PMID 11559933
- MMP14: ExTRI2 (2 up, 6 down); PMID 27531896, 32950968, 23982184, 18354229
- ARF6: ExTRI2 (1 up, 1 down); PMID 27044891, 31399545, 32580737
- ENDOG: ExTRI2 (1 up, 1 down); PMID 26540407, 18418217
- EPHB4 (EPH receptor B4): ExTRI2, GEREDB (0 up, 2 down); PMID 15930280
- MKI67: ExTRI2, TRRUST, TFactS, GEREDB, NTNU Curated, DoRothEA_A (0 up, 4 down); PMID 14675138, 10365096, 21611785, 34183782, 36964217, 22899882, 29616097
- DPP4: ExTRI2 (1 up, 1 down); PMID 29800655, 28813679
- PRRT2: ExTRI2 (1 up, 1 down); PMID 37813040, 27621580
- UPP1: ExTRI2, TFactS, NTNU Curated (0 up, 3 down); PMID 11559567, 12084455
- SART3 (spliceosome associated factor 3, U4/U6 recycling protein): ExTRI2 (0 up, 2 down); PMID 37632835
- HSP90AB1: ExTRI2, TRRUST, TFactS, DoRothEA_A (0 up, 6 down); PMID 15284248, 15052775, 12905636
- DEK: ExTRI2 (2 up, 2 down); PMID 25255445, 20215548, 23052131, 25340858, 19276448
- HOTAIR: ExTRI2 (1 up, 4 down); PMID 32816178, 27904675, 29323737, 27695348, 24583225, 34203338
- DPYD: ExTRI2 (0 up, 4 down); PMID 28851987
- NBN: ExTRI2; PMID 23291854, 17981542
- PTPN13: ExTRI2, TRRUST, GEREDB, DoRothEA_A (0 up, 3 down); PMID 11696979, 21176871, 16844116, 10675494
- AURKB: ExTRI2 (1 up, 2 down); PMID 20157117, 22024481, 23955083
- MMD: ExTRI2; PMID 34144984
- CIT (citron rho-interacting serine/threonine kinase): ExTRI2; PMID 26183718
- IGF1: ExTRI2, NTNU Curated (1 up, 3 down); PMID 21460853, 18281476, 30948244, 28051262, 20182617, 20399660, 29867024
- CDC42: ExTRI2 (2 up, 2 down); PMID 33416138, 36727260
- TERF2: ExTRI2 (1 up, 4 down); PMID 35819196, 21057505, 15735711, 21266744
- PRIM2: ExTRI2 (0 up, 3 down); PMID 35884433
- HSPD1: ExTRI2 (2 up, 1 down); PMID 29352272, 37627080, 35517847
- TOMM34: ExTRI2; PMID 30917858
- MIR499A: ExTRI2; PMID 21186368
- REV1: ExTRI2 (0 up, 2 down); PMID 31511498, 16731756
- CDK7: ExTRI2 (1 up, 1 down); PMID 32483145, 33503275, 34109118, 19727814
- BRCA1: ExTRI2, TRRUST, TFactS, GEREDB, DoRothEA_A (6 up, 25 down); PMID 9619832, 21742769, 11295099, 12802282, 11782367, 11003642, 16229810, 10884389 and 17 more
- ATRX: ExTRI2 (1 up, 1 down); PMID 7207279, 34743173
- IL1B: ExTRI2, DoRothEA_A (1 up, 1 down); PMID 23555186, 23935506
- CXCR4 (C-X-C motif chemokine receptor 4): ExTRI2, NTNU Curated (2 up, 14 down); PMID 17130833, 23023398, 23869868, 29131020, 35177982, 20043076, 35914619, 16819541 and 1 more
- UGCG: ExTRI2; PMID 22349266
- STAT5A: ExTRI2 (3 up, 1 down); PMID 26876578, 9806359, 30638860
- VAC14 (VAC14 component of PIKFYVE complex): ExTRI2; PMID 12655090
- FTSJ1: ExTRI2; PMID 31089132
- PSEN1: ExTRI2, GEREDB, NTNU Curated (1 up, 19 down); PMID 10805794, 10942770, 18374905, 20036849, 14991602, 20160459, 9662377, 11904448 and 2 more
- PIM2: ExTRI2 (4 up, 1 down); PMID 30096294, 29541172
- MCM6: ExTRI2; PMID 22425911, 35716648
- ARHGEF2: ExTRI2 (0 up, 3 down); PMID 16778209
- KCTD21: ExTRI2 (0 up, 3 down); PMID 33898425
- NUPR2: ExTRI2 (2 up, 1 down); PMID 25899918, 36858171, 29925531
- BRD7: ExTRI2 (1 up, 1 down); PMID 32085439, 20647772, 20228809
- MMP9 (matrix metallopeptidase 9): ExTRI2, GEREDB (9 up, 18 down); PMID 18635530, 17077165, 15899818, 25257729, 24179522, 28454325, 18794124, 25038189 and 17 more
- LGALS3: ExTRI2 (3 up, 11 down); PMID 16738336, 19199318, 21698151, 9455910, 7729540
- FOXA1: ExTRI2 (0 up, 2 down); PMID 35768267, 33839689, 37491794
- KDR: ExTRI2 (2 up, 5 down); PMID 26080815, 36601864, 27466356, 26500608, 34168122, 27696675, 15235888
- BMX: ExTRI2 (0 up, 2 down); PMID 15355990, 16186805
- RLIM: SIGNOR (0 up, 3 down); PMID 23650532
- DHX9: ExTRI2; PMID 24990949
- SLC45A4: ExTRI2; PMID 34010493
- PRKAB1: ExTRI2, TRRUST, TFactS, DoRothEA_A (3 up, 4 down); PMID 12771025, 29908302, 20182617, 30431068, 22378745
- EBF1: ExTRI2 (0 up, 2 down); PMID 25789080, 36165173
- FNBP1L: ExTRI2 (0 up, 4 down); PMID 25547174
- KIF23 (kinesin family member 23): ExTRI2, NTNU Curated (1 up, 7 down); PMID 23650552, 26384566, 29066916
- ACTL6A: ExTRI2; PMID 30448346
- SNAI2: ExTRI2 (6 up, 11 down); PMID 29358327, 23670255, 33414456, 31354222, 25749384, 37509669, 28631571, 21454711 and 8 more
- RUVBL1 (RuvB like AAA ATPase 1): ExTRI2; PMID 21617703
- CDK1: ExTRI2, HTRI, TRRUST, GEREDB, NTNU Curated, DoRothEA_A (15 up, 65 down); PMID 19861536, 12889596, 19067706, 12874009, 10514438, 11032828, 11313928, 16807237 and 70 more
- SLC39A14: ExTRI2 (0 up, 3 down); PMID 29292794
- PDPN (podoplanin): ExTRI2 (0 up, 2 down); PMID 33634502, 34831112
- MDM4: ExTRI2, TRRUST, NTNU Curated, DoRothEA_A (19 up, 24 down); PMID 20036872, 20372076, 21750655, 21394211, 10792001, 11483599, 11239498, 23864164 and 43 more
- PSMD10 (proteasome 26S subunit, non-ATPase 10): ExTRI2 (0 up, 2 down); PMID 37131894, 16023600
- ATIC: ExTRI2; PMID 36750554
- CARF (calcium responsive transcription factor): ExTRI2 (0 up, 2 down); PMID 10553460
- CENPA: ExTRI2 (0 up, 3 down); PMID 28356341, 33772115
- SUV39H1: ExTRI2 (0 up, 4 down); PMID 23376847, 37636042, 30054425, 22466965, 25023704
- RABGEF1: ExTRI2; PMID 33166495
- CSE1L: ExTRI2 (0 up, 2 down); PMID 35417036
- DBF4: ExTRI2 (1 up, 1 down); PMID 35850776
- ZFP14: ExTRI2 (2 up, 1 down); PMID 36358645
- LIN28A: ExTRI2; PMID 22389628
- MIR205HG: ExTRI2 (0 up, 2 down); PMID 29556360
- SEC23IP: ExTRI2 (0 up, 5 down); PMID 27022290, 21372597
- NODAL: ExTRI2; PMID 31088907
- YBX1: ExTRI2, NTNU Curated (1 up, 2 down); PMID 18504427, 22417301
- ADA: ExTRI2, HTRI, GEREDB, NTNU Curated, DoRothEA_A (1 up, 3 down); PMID 19861536, 14647469, 8640125, 16410722, 8590759, 8333854
- HNF4A: ExTRI2, HTRI, TRRUST, GEREDB, DoRothEA_A (2 up, 9 down); PMID 16895524, 20875833, 32516515, 33503403, 25793965, 17929268
- JDP2: ExTRI2, NTNU Curated (1 up, 2 down); PMID 25026555, 22378194, 22370638
- VEGFA (vascular endothelial growth factor A): ExTRI2, TRRUST, TFactS, GEREDB, NTNU Curated, DoRothEA_A (64 up, 144 down); PMID 16684540, 11559575, 20639906, 10910082, 11971180, 15860260, 16835303, 21325822 and 143 more
- SEMA3A: ExTRI2; PMID 30579864
- LOX: ExTRI2, NTNU Curated (1 up, 1 down); PMID 17018618, 26077591, 25141126
- POLD1: ExTRI2, TRRUST, TFactS, GEREDB, DoRothEA_A (2 up, 5 down); PMID 11375983, 26384566, 26519823, 27022290, 21372597
- NFKB2 (nuclear factor kappa B subunit 2): ExTRI2 (1 up, 1 down); PMID 22701761, 25958320

Regulator: TP53 (tumor protein p53)
